A lipid-related gene of Caenorhabditis elegans (LIPID MAPS Proteome Database).

GO function: protein complex binding (IPI)
GO process: actin cytoskeleton reorganization (IMP); apoptotic process (IMP); cell migration (IMP); engulfment of apoptotic cell (IMP); positive regulation of signal transduction (ISS); programmed cell death (IMP); signal transduction (IMP)
GO component: plasma membrane (NAS)

Name of this entry: ced-2, Protein CED-2 (Caenorhabditis elegans).